Left side:
- asnovolin K: CHEBI:167685; formula C26H36O6, charge 0; SMILES COC(=O)C1=C(C)[C@@]2(C)C[C@]3(OC2=C(C)C1=O)[C@@H](C)CC[C@H]1C(C)(C)OC(=O)CC[C@@]13C
- AH2 [hydrogen donor]: CHEBI:17499; formula H2R, charge 0; SMILES [H]*[H]
Right side:
- asnovolin A: CHEBI:156459; formula C26H38O6, charge 0; SMILES COC(=O)[C@@H]1C(=O)C(C)=C2O[C@@]3(C[C@]2(C)[C@H]1C)[C@@H](C)CC[C@H]1C(C)(C)OC(=O)CC[C@@]13C
- A [hydrogen acceptor]: CHEBI:13193; formula R, charge 0; SMILES *
Reaction SMILES (left to right): [H][C@@]12CC[C@H](C)[C@@]3(C[C@]4(C)C(C)=C(C(=O)OC)C(=O)C(C)=C4O3)[C@@]1(C)CCC(=O)OC2(C)C.[H]*[H]>>[H][C@@]12CC[C@H](C)[C@@]3(C[C@@]4(C)C(=C(C)C(=O)[C@@H](C(=O)OC)[C@@H]4C)O3)[C@@]1(C)CCC(=O)OC2(C)C.*
Status: approved, chemically balanced.

Enzymes curated in Swiss-Prot (1 proteins, 1 organisms):
- Aspergillus novofumigatus (strain IBT 16806): nvfM, Asnovolin J 5',6'-dehydrogenase nvfM (A0A2I1BSW0; physiological direction left-to-right; experimental; PMID:29968715)

Literature: PMID:29968715

These participants make up RHEA:67064: asnovolin K + AH2 = asnovolin A + A
